iECO26_1355: Lysine Metabolism
Organism: Escherichia coli O26:H11 str. 11368
3 reactions and 3 genes.

1. Piperideine dehydrogenase (PPRDNDH), EC 1.5.1
   2 H2O + NAD+ + Piperideine => 5-Aminopentanoate + H+ + NADH  (cytosol)
   Genes: garR [ECO26_4228]
   MetaNetX MNXR103138

2. Glutarate-semialdehyde:NAD+ oxidoreductase (OXPTNDH), EC 1.2.1.20
   H2O + NAD+ + 5-Oxopentanoate <=> Glutarate + 2 H+ + NADH  (cytosol)
   Genes: gabD [ECO26_3730]
   Rhea 12065, 12064; KEGG R02401; MetaNetX MNXR102248

3. Glutaryl-CoA synthetase (GLCOAS), EC 6.2.1.6
   ATP + CoA + Glutarate => ADP + Glutaryl-CoA mitochondria + Phosphate  (cytosol)
   Genes: sucD [ECO26_0789]
   Rhea 14172, 14169; KEGG R02402; MetaNetX MNXR100212

Genes: garR, gabD, sucD